A KEGG ortholog group

## Functional classification
KEGG Orthology (KO) > Brite Hierarchies > Protein families: signaling and cellular processes > Transporters
Transporters > Other transporters > Pores ion channels

This ortholog is FXYD domain-containing ion transport regulator 3.
KEGG ortholog K13361
Symbol: FXYD3, MAT8

## Genes in model organisms
Homo sapiens (human): FXYD3
Mus musculus (house mouse): Fxyd3
Rattus norvegicus (rat): Fxyd3
Danio rerio (zebrafish): fxyd3

## Cross-references
GO: 0005254 0017080
TC: 1.A.27.1.2 1.A.27.1.5

## References
Morrison BW et al. Mat-8, a novel phospholemman-like protein expressed in human breast tumors, induces a chloride conductance in Xenopus oocytes. J Biol Chem 270:2176-82 (1995) PMID:7836447
